Pathway figure: DNA damage response at telomeres and chromosome sites in somatic cells and cancer cells  (A) Telomeric DNA damage response in normal cells
Paper: Guarding chromosomes from oxidative DNA damage to the very end. Rong Tan, et al. Acta Biochim Biophys Sin (Shanghai). 2016 Jul;48(7):617-622. PMC4930116, F1

Caption: DNA damage response at telomeres and chromosome sites in somatic cells and cancer cells (A) Telomeric DNA damage response in normal cells. Cells consistently lose telomeres with each replication cycle and/or with the exposure to endogenous and exogenous DNA damages. Upon DNA damage, repair proteins are recruited to damaged telomeres, which also serve as signals for the activation of the cell cycle checkpoint mechanism rather than initiation of impropriate repair leading to chromosomal fusions. The persistent cell cycle arrest transits the cells into senescence. The deficiencies of p53 or Rb genes antagonize cell cycle arrest, leading to cell death or cancerous transformation. Cells that undergo ‘telomere crisis’ exhibit short telomeres or chromosomal fusions. (B) DNA damage response at non-telomeric regions. A subsequent DNA repair pathways including base-excision repair (BER), single-strand break repair (SSBR), HR, and NHEJ and the sequential DNA damage signal cascade are activated at sites of DNA damage. (C) Telomere maintenance in cancer cells. About 80% cancer cells express telomerase and 15% cancer cells use ALT pathway for telomere maintenance. Telomerase catalyzes the elongation of the telomeres and inhibits the DNA damage signals. Cancer cells utilize ALT pathway to prevent telomere shortening characterized by heterogeneous telomere lengths. ALT cancer cells are resistant to NHEJ in response to telomeric DNA damage, but show frequent recruitments of HR proteins at telomeres.
